Sulindac
Canis lupus familiaris, Comparative Toxicogenomics Database, MeSH D013467

Sulindac results in decreased expression of protein:
- PTGS2 (PMID 12857884)

Sulindac results in decreased localization of protein:
- RELA (PMID 12857884)

Effects on cell and tissue processes:
- Sulindac analog results in decreased cell population proliferation, in Kidney, Cell Line (PMID 11844707)
- Sulindac analog results in decreased cell population proliferation, in Kidney, Cell Line, Transformed (PMID 11844707)
- Sulindac results in decreased cell population proliferation, in Kidney, Cell Line (PMID 11844707)
- Sulindac results in decreased cell population proliferation, in Kidney, Cell Line, Transformed (PMID 11844707)
